Relations of Homo sapiens PIAS3 in Comparative Toxicogenomics Database, through Pathway Commons
This database curates links between chemicals and genes. Its gene-to-gene pairs are inferred by rule, often only because both genes are linked to the same chemical, so the cited papers may not show a direct effect.

PIAS3 has its expression controlled by NOG [PMID 27188386].
PIAS3 is affected by Lactic Acid [PMID 30851411]; Resveratrol [PMID 22096581, 25061499, 26432044]; acrolein [PMID 32699268]; acrylamide [PMID 28959563, 32763439]; aflatoxin B1 [PMID 19770486, 22100608, 33354967]; all-trans-retinoic acid [PMID 33167477]; alpha-pinene [PMID 32699268]; aristolochic acid A [PMID 33212167]; atrazine [PMID 22378314]; bisphenol A [PMID 12075121, 16029874]; carbamazepine [PMID 25979313]; cisplatin [PMID 27392435]; cobalt dichloride [PMID 19320972]; copper(II) sulfate [PMID 19549813]; cyclosporin A [PMID 25562108]; diazinon [PMID 22964155]; digitoxin [PMID 34717917]; dorsomorphin [PMID 27188386]; doxorubicin [PMID 29803840]; ethyl methanesulfonate [PMID 23649840]; methyl methanesulfonate [PMID 23649840]; ozone [PMID 32699268]; pentachlorophenol [PMID 35550411]; perfluorononanoic acid [PMID 32588087]; urethane [PMID 28818685].
PIAS3 is affected by valproic acid [PMID 17963808, 23179753, 25979313, 26272509, 27188386]; volatile organic compound [PMID 32699268]; vorinostat [PMID 27188386].